Relations of Homo sapiens CYSRT1 in Comparative Toxicogenomics Database, through Pathway Commons
Gene-to-gene relations here were derived automatically, often by joining two papers through a shared chemical. They need not mean that one gene acts on the other.

CYSRT1 has its expression controlled by TGFB1 [PMID 30165855].
CYSRT1 is affected by 17beta-estradiol [PMID 30165855, 36828454]; Arsenic [PMID 32525701]; Lactic Acid [PMID 30851411]; N(alpha)-methyl-L-tryptophan [PMID 31054353]; Resveratrol [PMID 23557933]; aristolochic acid A [PMID 33212167]; benzo[a]pyrene [PMID 27901495]; bis(2-chloroethyl) sulfide [PMID 25102026]; bisphenol A [PMID 25181051, 31129395, 36828454]; butan-1-ol [PMID 29432896]; butanal [PMID 26079696]; cadmium dichloride [PMID 26472689]; calcitriol [PMID 16002434]; cisplatin [PMID 27392435]; dimethyl sulfoxide [PMID 24834073]; ethanol [PMID 29432896]; ethyl methanesulfonate [PMID 23649840]; formaldehyde [PMID 23649840]; hydroquinone [PMID 31256213]; iron dichloride [PMID 35984750]; isobutanol [PMID 29432896]; methyl methanesulfonate [PMID 23649840]; propanal [PMID 26079696]; rotenone [PMID 29955902]; sodium arsenite [PMID 34032870].
CYSRT1 is affected by sunitinib [PMID 31533062]; temozolomide [PMID 31758290]; urethane [PMID 28818685]; valproic acid [PMID 29154799]; zearalenone [PMID 36828454].